Reaction: H2O + L-Alanine + O2 <-> Pyruvate + NH3 + H2O2 (SABIO-RK)
MetaNetX Reaction: MNXR134182
Rhea Reaction: 61264

Agkistrodon rhodostoma: L-amino-acid oxidase (EC 1.4.3.2).
  O2 + H2O + L-Alanine => NH3 + H2O2 + Pyruvate; rate law Michaelis-Menten; pH 8.5, 25 °C; kcat/Km(L-Alanine) 30.4 M^-1 s^-1, Km(L-Alanine) 0.0125 M, kcat 0.38 s^-1, concentration(unknown compound) 0.002 to 0.007 mg/ml
Bungarus fasciatus: L-amino-acid oxidase (EC 1.4.3.2), A8QL52. Source: Purification, characterization and biological activities of the L-amino acid oxidase from Bungarus fasciatus snake venom (PMID 19393676).
  H2O + O2 + L-Alanine => NH3 + Pyruvate + H2O2; tissue venom; cofactor FAD; rate law Michaelis-Menten; pH 8.5, 25 °C; concentration(unknown compound) 0.004 to 0.02 mg/ml, kcat 293 s^-1, Km(L-Alanine) 0.02828 M, kcat/Km(L-Alanine) 1.036e+04 M^-1 s^-1
Daboia russelii: L-amino-acid oxidase (EC 1.4.3.2), G8XQX1. Source: Cloning, characterization and mutagenesis of Russell's viper venom L-amino acid oxidase: Insights into its catalytic mechanism (PMID 21802487).
  O2 + L-Alanine + H2O => NH3 + Pyruvate + H2O2; tissue venom; cofactor FAD; rate law Michaelis-Menten; pH 7.5, 25 °C; kcat/Km(L-Alanine) 20 M^-1 s^-1, concentration(L-Alanine) 3e-08 to 9.79e-05 M, concentration(unknown compound) 0.002 mg/ml, Km(L-Alanine) 0.1165 M
Naja kaouthia: L-amino-acid oxidase (EC 1.4.3.2), P0C2D4. Source: Purification and properties of the L-amino acid oxidase from monocellate cobra (Naja naja kaouthia) venom (PMID 1612186).
  H2O + O2 + L-Alanine => H2O2 + NH3 + Pyruvate; tissue venom; rate law Michaelis-Menten; pH 8.5, 25 °C; concentration(unknown compound) 0.0024 mg/ml, kcat/Km(L-Alanine) 101.5 M^-1 s^-1, kcat 6.23 s^-1, Km(L-Alanine) 0.06135 M
Ophiophagus hannah: L-amino-acid oxidase (EC 1.4.3.2).
  H2O + O2 + L-Alanine => NH3 + H2O2 + Pyruvate; rate law Michaelis-Menten; pH 8.5, 25 °C; Km(L-Alanine) 0.0125 M, concentration(unknown compound) 0.005 mg/ml, kcat/Km(L-Alanine) 1280 M^-1 s^-1, kcat 16 s^-1